# EIF2AK3
Organism: Homo sapiens
Modification: phosphorylation
Protein name: Eukaryotic translation initiation factor 2-alpha kinase 3

Substrates and sites (the sources may list a subunit or partner of the modifying enzyme):
1. EIF2A: Ser51 [KEA; PMID 15314157]
2. EIF2AK3: Tyr619 [RLIMS-P, SIGNOR; PMID 17998206, 22509299, 23095523]
3. EIF2S1: Ser49 [HPRD, PhosphoSite, Sparser, phosphoELM; PMID 24316205]; Ser52 [HPRD, KEA, PhosphoSite, REACH, RLIMS-P, Reactome, SIGNOR, Sparser, phosphoELM; PMID 10542257, 1677563, 8099443, 9819435, 10504407, 11337501, 16179258, 3352609, 9930704, 14638860, 14967143, 17325203, 17998059, 17998206, 18694499, 18708753, 18840095, 19007793, 19220912, 19583950, 20040105, 20408811, 21029301, 21266256, 21809331, 21844328, 21901118, 21981022, 22169477, 23293645, 23314846, 23339444, 23356742, 23935851, 24159375, 24705207, 24706853, 24904562, 24958502, 25387057, 25393282, 25429617, 25541374, 25579745, 25660019, 25937070, 26363458, 26487695, 26622781, 27009865, 27638465, 28781602, 29095946, 29163417, 29199180, 29396442, 29491431, 29803741, 30070006, 30081573, 30145643, 30414263, 30808679, 31002860, 31211507, 31669485, 31709855, 31717493, 31739582, 31790507, 31822584, 32297215, 32402517, 32423023, 32455578, 32670231, 33390989, 33615575, 33879865, 34315882, 34643429]